Reaction: CO2 (MNXM13) + 2-methylpropan-1-amine (MNXM3816) = L-valine (MNXM199) + H(+) (MNXM1)
Mass and charge balanced.
Compounds:
- CO2 (MNXM13; chebi:16526), CO2, charge 0, SMILES O=C=O
- 2-methylpropan-1-amine (MNXM3816; chebi:57601), C4H12N, charge 1, SMILES CC(C)C[NH3+]
- L-valine (MNXM199; chebi:57762), C5H11NO2, charge 0, SMILES CC(C)[C@H]([NH3+])C(=O)[O-]
- H(+) (MNXM1; mnx:PROTON), H, charge 1, SMILES [H+]

The same reaction in each source database:
- KEGG: L-Valine <=> 2-Methylpropanamine + CO2
- MetaCyc: L-valine + H+ => 2-methylpropan-1-amine + CO2
- Rhea: L-valine + H(+) = 2-methylpropan-1-amine + CO2
- ModelSEED: H+ + L-Valine = CO2 + Isobutylamine

Names: L-valine carboxy-lyase (2-methylpropanamine-forming); L-Valine carboxy-lyase; L-valine carboxy-lyase; R01437; leucine decarboxylase; valine decarboxylase
EC numbers: 4.1.1.14 (valine decarboxylase)
Source identifiers: KEGG R01437, MetaCyc VALINE-DECARBOXYLASE-RXN, Rhea 18989, ModelSEED rxn01046
MetaNetX MNXR106990
